fructose-1,6-bisphosphatase (chloroplastic) (CFBP1, UniProt P25851)

Organism: Arabidopsis thaliana
Cofactors: Magnesium
EC: 3.1.3.11

Reactions catalysed:
Fructose 1,6-bisphosphate + Water => Fructose 6-phosphate + Phosphate

Function:
Fructose-1,6-bisphosphatase is an enzyme in the chloroplast that catalyzes a reaction in the Calvin-Benson Cycle of photosynthesis whereby fructose 1,6-bisphosphate is converted into fructose-6-phosphate. It requires magnesium ion as a cofactor. In Arabidopsis thaliana, this enzyme exists as two isozymes: one in the cytosol (CYFBP) and one in the chloroplast (CFBP1)